A pathway curated in 2 organisms.

Members:
- Teichoic acid poly(glycerol phosphate) polymerase (EC 2.7.8.12), 2 proteins: 4-O-[(2R)-glycerylphospho]-N-acetyl-beta-D-mannosaminyl-(1->4)-N-acetyl-alpha-D-glucosaminyl di-trans,octa-cis-undecaprenyl diphosphate + n CDP-glycerol = 4-O-{[(2R)-1-glycerylphospho](n)-(2R)-1-glycerylphospho}-N-acetyl-beta-D-mannosaminyl-(1->4)-N-acetyl-alpha-D-glucosaminyl undecaprenyl diphosphate + n CMP + n H(+)
- UDP-N-acetylglucosamine 2-epimerase (EC 5.1.3.14), 1 protein: UDP-N-acetyl-alpha-D-glucosamine = UDP-N-acetyl-alpha-D-mannosamine
- N-acetylglucosaminyldiphosphoundecaprenol N-acetyl-beta-D-mannosaminyltransferase (EC 2.4.1.187), 1 protein: UDP-N-acetyl-alpha-D-mannosamine + N-acetyl-alpha-D-glucosaminyl-di-trans,octa-cis-undecaprenyl diphosphate = N-acetyl-beta-D-mannosaminyl-(1->4)-N-acetyl-alpha-D-glucosaminyl di-trans,octa-cis-undecaprenyl diphosphate + UDP + H(+)
- Teichoic acid glycerol-phosphate primase (EC 2.7.8.44), 1 protein: N-acetyl-beta-D-mannosaminyl-(1->4)-N-acetyl-alpha-D-glucosaminyl di-trans,octa-cis-undecaprenyl diphosphate + CDP-glycerol = 4-O-[(2R)-glycerylphospho]-N-acetyl-beta-D-mannosaminyl-(1->4)-N-acetyl-alpha-D-glucosaminyl di-trans,octa-cis-undecaprenyl diphosphate + CMP + H(+)
- Glycerol-3-phosphate cytidylyltransferase (EC 2.7.7.39), 1 protein: sn-glycerol 3-phosphate + CTP + H(+) = CDP-glycerol + diphosphate
- Poly(glycerol-phosphate) alpha-glucosyltransferase (EC 2.4.1.52), 1 protein: 4-O-{[(2R)-1-glycerylphospho](n)-(2R)-1-glycerylphospho}-N-acetyl-beta-D-mannosaminyl-(1->4)-N-acetyl-alpha-D-glucosaminyl undecaprenyl diphosphate + n UDP-alpha-D-glucose = 4-O-{[(2R)-2-alpha-D-glucosyl-1-glycerylphospho](n)-(2R)-1-glycerylphospho}-N-acetyl-beta-D-mannosaminyl-(1->4)-N-acetyl-alpha-D-glucosaminyl undecaprenyl diphosphate + n UDP + n H(+)
- Probable undecaprenyl-phosphate N-acetylglucosaminyl 1-phosphate transferase (EC 2.7.8.33), 1 protein: di-trans,octa-cis-undecaprenyl phosphate + UDP-N-acetyl-alpha-D-glucosamine = N-acetyl-alpha-D-glucosaminyl-di-trans,octa-cis-undecaprenyl diphosphate + UMP

Pathway: poly(glycerol phosphate) teichoic acid biosynthesis (cell wall biogenesis).
